conversion of succinate to propanoate

Organism: Escherichia coli K-12 MG1655
Source: EcoCyc 27.1

Identifier: PWY0-43
Synonyms: conversion of succinate to propionate
Pathway class: Succinate Degradation
Evidence: author statement
References: PMID 10769117

Summary:
Based on the biochemical functions of a set of enzymes encoded within an operon, the existence of this pathway, resulting in net decarboxylation of succinate to propionate, has been proposed. However, no metabolic role for this pathway was shown. [PMID 10769117]

Reaction steps:
1. succinyl-CoA <=> (R)-methylmalonyl-CoA (EC 5.4.99.2; METHYLMALONYL-COA-MUT-RXN)
   enzyme: methylmalonyl-CoA mutase, encoded by scpA (b2917); cofactors: adenosylcobalamin; inhibited by Mn2+, Zn2+; Km succinyl-CoA 11.2 µM; evidence: experimental, PMID 10769117, 11955068
   follows step 3
2. H+ + (R)-methylmalonyl-CoA => propanoyl-CoA + CO2 (EC 4.1.1; RXN0-310)
   enzyme: methylmalonyl-CoA decarboxylase, encoded by scpB (b2919); Km (R)-methylmalonyl-CoA 13.6 µM; kcat (R)-methylmalonyl-CoA 1.6 /s; evidence: experimental, PMID 10769117
3. propanoyl-CoA + succinate <=> propanoate + succinyl-CoA (EC 2.8.3.27; RXN0-268)
   enzyme: propionyl-CoA:succinate CoA transferase, encoded by scpC (b2920); Km propanoyl-CoA 7.1 µM; kcat propanoyl-CoA 0.72 /s; evidence: experimental, PMID 10769117. Note: Succinyl-CoA and propionyl-CoA are the preferred CoA donors, and succinate and propionate are the preferred acceptors. Acetate and butyrate are less efficient as CoA acceptors [PMID 10769117].

Genes (3): scpA, scpB, scpC
